Relations of Homo sapiens AP3M1 in Comparative Toxicogenomics Database, through Pathway Commons
Gene-to-gene relations here were derived automatically, often by joining two papers through a shared chemical. They need not mean that one gene acts on the other.

AP3M1 has its expression controlled by FGF2 [PMID 37664457]; NOG [PMID 27188386].
AP3M1 is affected by 2-methylcholine [PMID 21179406]; 3,3',5,5'-tetrabromobisphenol A [PMID 31675489]; CGP 52608 [PMID 28238834]; Copper [PMID 20971185]; antimycin A [PMID 33512557]; aristolochic acid A [PMID 33212167]; bisphenol F [PMID 34186270]; deguelin [PMID 33512557]; diethylstilbestrol [PMID 36621641]; dorsomorphin [PMID 27188386]; entinostat [PMID 26272509, 27188386]; ethyl methanesulfonate [PMID 23649840]; fenpyroximate [PMID 33512557]; ivermectin [PMID 32959892]; ketoconazole [PMID 36621641]; lead(0) [PMID 28903495]; picoxystrobin [PMID 33512557]; reactive oxygen species [PMID 25800948]; ribonucleotide; rotenone [PMID 33512557]; sodium arsenite [PMID 20816728, 30528433]; tebufenpyrad [PMID 33512557]; temozolomide [PMID 31758290]; valproic acid [PMID 28001369].
AP3M1 is in a complex with RORA.